MNXR169588: cyclo(L-leucyl-L-phenylalanyl) synthase

Reaction: tRNA(Leu) (MNXM1091234) + tRNA(Phe) (MNXM1091278) + cyclo(L-phenylalanyl-L-leucyl) (MNXM97107) = L-Leucyl-tRNA(Leu) (MNXM739505) + L-Phenylalanyl-tRNA(Phe) (MNXM741195)
Not balanced or not checked.
Compounds:
- tRNA(Leu) (MNXM1091234; rheaG:9613)
- tRNA(Phe) (MNXM1091278; rheaG:9668)
- cyclo(L-phenylalanyl-L-leucyl) (MNXM97107; chebi:71608), C15H20N2O2, charge 0, SMILES CC(C)C[C@@H]1NC(=O)[C@H](CC2=CC=CC=C2)NC1=O
- L-Leucyl-tRNA(Leu) (MNXM739505; biggM:leutrna), C16H24N6O4*, charge 1, SMILES [*]CC1OC(N2C=NC3=C2N=CN=C3N)C(OC(=O)C([NH3+])CC(C)C)C1O
- L-Phenylalanyl-tRNA(Phe) (MNXM741195; biggM:phetrna), C19H21N6O4*, charge 0, SMILES [*]CC1OC(N2C=NC3=C2N=CN=C3N)C(OC(=O)C(N)CC2=CC=CC=C2)C1O
EC numbers: 2.3.2.20 (cyclo(L-leucyl-L-phenylalanyl) synthase)

The same reaction in each source database:
- Rhea 50940: L-phenylalanyl-tRNA(Phe) + L-leucyl-tRNA(Leu) = cyclo(L-phenylalanyl-L-leucyl) + tRNA(Phe) + tRNA(Leu) + H(+)
